Organism: Salmonella paratyphi A (strain ATCC 9150 / SARB42)

Sub-pathway: succinate from succinyl-CoA (ligase route)
Step 1 of 1: Succinate--CoA ligase [ADP-forming] subunit beta, gene sucC (SPA2005), UniProt Q5PCM7, EC 6.2.1.5
  succinyl-CoA + ADP + phosphate => succinate + ATP + CoA [RHEA:17661]
  succinyl-CoA + GDP + phosphate => GTP + succinate + CoA [RHEA:22120]
  Cofactors: Mg(2+)
  Evidence for the pathway: by sequence model

Pathway: tricarboxylic acid cycle (carbohydrate metabolism) in Salmonella paratyphi A (strain ATCC 9150 / SARB42).
